Complex: Neuronal nicotinic acetylcholine receptor complex, alpha2-beta4
Organism: Mus musculus
Complex Portal accession: CPX-182
Also called: neuronal nicotinic acetylcholine-gated receptor complex; neuronal nicotinic acetylcholine-gated receptor-channel complex; neuronal acetylcholine receptor; alpha2-beta4; neuronal nicotinic cholinergic receptor complex, alpha2-beta4; neuronal nicotinic acetylcholine-gated cation channel complex; neuronal nicotinic acetylcholine-gated ion channel complex; ionotropic acetylcholine receptor complex
Assembly: Heteropentamer

A ligand-gated ion channel receptor complex that is sensitive to endogenous achetylcholine and exogenous nicotinic agents. Ligand binding causes a conformational change of the receptor resulting in the formation of a pore that is permeable to Na+ and/or Ca2+ (inward) and K+ (outward) thereby depolarising the neuron. Mediates fast, short-lived synaptic transmission of neurotransmitters. Upregulated by pro-inflammatory cytokines, like TNF-alpha.

Properties: Pentamer with probable stoichiometry of 2:3 or 3:2. The alpha subunit always supplies the ‘plus’-side of the ligand binding interface and determines ligand affinity whilst any subunit can supply the ‘minus’-binding side which determines ligand selectivity. At least two ligand binding sides are present. Each subunit has four transmembrane domains and the transmembrane domains 2 line the channel influencing channel conductance and ion selectivity. Signal sequences guide cotranslational assembly in the ER membrane. Palmitoylation of cysteine residues during assembly influence cell-specific expression on the plasma membrane. N-linked, NH2-terminal glycosylation is required for insertion into the plasma membrane. Phosphorylation of the cytoplasmic loop regulates assembly, expression and function. MW ~290 kD for pentamer.

Gene Ontology: acetylcholine binding (GO:0042166); acetylcholine-gated cation channel activity (GO:0022848); nicotinic acetylcholine-gated receptor-channel complex (GO:0005892); membrane depolarization (GO:0051899)

Components:
- Chrnb4 processed chain (Neuronal acetylcholine receptor subunit beta-4, UniProt Q8R493-PRO_0000000390)
- Chrna2 processed chain (Neuronal acetylcholine receptor subunit alpha-2, UniProt Q91X60-PRO_0000000341)

Ligands: acetylcholine (CHEBI:15355); nicotine (CHEBI:18723)
Evidence: biological system reconstruction evidence based on paralogy evidence used in manual assertion (ECO:0005546)
References: PMID 19481063, PMID 22309577, PMID 25460185, PMID 19498417, PMID 19126755, PMID 10353988